Curated chemical-gene interactions, Comparative Toxicogenomics Database
Organism: Drosophila melanogaster

The compound results in decreased activity of protein:
- trpl (PMID 19135721)

Interactions in context:
- the compound affects the reaction [OAMB protein affects the abundance of Cyclic AMP] (PMID 15986384)
- the compound inhibits the reaction [OAMB protein binds to Yohimbine] (PMID 15986384)
- the compound promotes the reaction [OAMB protein results in increased transport of Calcium] (PMID 15986384)

Compound: Eugenol (MeSH D005054)
